MNXR176483: 30-hydroxy-beta-amyrin 11-hydroxylase

Reaction: 11alpha,30-dihydroxy-beta-amyrin + NADP(+) + H2O = 30-hydroxy-beta-amyrin + H(+) + O2 + NADPH
Mass and charge balanced.
Compounds:
- 11alpha,30-dihydroxy-beta-amyrin (MNXM13976; metacycM:CPD-13669), C30H50O3, charge 0, SMILES CC1(C)C2CC[C@]3(C)C([C@H](O)C=C4C5C[C@@](C)(CO)CC[C@]5(C)CC[C@]43C)[C@@]2(C)CC[C@@H]1O
- NADP(+) (MNXM5; chebi:58349), C21H25N7O17P3, charge -3, SMILES NC(=O)C1=CC=C[N+]([C@@H]2O[C@H](COP(=O)([O-])OP(=O)([O-])OC[C@H]3O[C@@H](N4C=NC5=C4N=CN=C5N)[C@H](OP(=O)([O-])[O-])[C@@H]3O)[C@@H](O)[C@H]2O)=C1
- H2O (WATER; mnx:WATER), H2O, charge 0, SMILES [H]O[H]
- 30-hydroxy-beta-amyrin (MNXM14644; metacycM:CPD-13668), C30H50O2, charge 0, SMILES CC1(C)C2CC[C@]3(C)C(CC=C4C5C[C@@](C)(CO)CC[C@]5(C)CC[C@]43C)[C@@]2(C)CC[C@@H]1O
- H(+) (MNXM1; mnx:PROTON), H, charge 1, SMILES [H+]
- O2 (MNXM735438; chebi:15379), O2, charge 0, SMILES O=O
- NADPH (MNXM738702; chebi:57783), C21H26N7O17P3, charge -4, SMILES NC(=O)C1=CN([C@@H]2O[C@H](COP(=O)([O-])OP(=O)([O-])OC[C@H]3O[C@@H](N4C=NC5=C4N=CN=C5N)[C@H](OP(=O)([O-])[O-])[C@@H]3O)[C@@H](O)[C@H]2O)C=CC1
EC numbers: 1.14.13.-

The same reaction in each source database:
- ModelSEED rxn23101 (30-hydroxy-beta-amyrin 11-hydroxylase; RXN-12683.c): NADPH + O2 + H+ + 30-hydroxy-beta-amyrin = H2O + NADP + 11alpha,30-dihydroxy-beta-amyrin
